IAA conjugate biosynthesis I

Organism: Oryza sativa
Source: Plant Reactome R-OSA-1119482; GO: indoleacetic acid biosynthetic process (GO:0009684)

Part of: Hormone signaling, transport, and metabolism

IAA conjugate biosynthesis I
Developed by Gramene.org

Steps in order:

1. indole-3-acetate beta-glucosyltransferase
indole-3-acetate beta-glucosyltransferase conjugates a D-glucose moleculae to indole-3-acetate to produce indole-3-acetyl-beta-1-D-glucose
Inputs: IAA + UDP-Glc
Outputs: indole-3-acetyl-beta-1-D-glucose + UDP
Takes place in: cytosol
Catalyst: indole-3-acetate beta-glucosyltransferase, indolylacetylinositol arabinosyltransferase activity (EC 2.4.2.34)
Where:
  IAA = indole-3-acetic acid
  UDP-Glc = UDP-alpha-D-glucose(2-)
  indole-3-acetyl-beta-1-D-glucose = 1-O-(indol-3-ylacetyl)-beta-D-glucose
  indole-3-acetate beta-glucosyltransferase = any of indole-3-acetate beta-glucosyltransferase (LOC_OS11G25990.1) (Os11g0446700), indole-3-acetate beta-glucosyltransferase ( LOC_Os02g10880), indole-3-acetate beta-glucosyltransferase (LOC_Os01g08440) (LOC4323880), indole-3-acetate beta-glucosyltransferase (LOC_Os06g39270) (Os06g0593200), indole-3-acetate beta-glucosyltransferase (LOC_Os11g04860) (Os11g0145200), indole-3-acetate beta-glucosyltransferase/ anthocyanin 5-O-glucosyltransferase (LOC_Os06g39330) (Os06g0593800)
Evidence (PubMed): 21307383
Leads to: step 2

2. Indoleacetylglucose--inositol O-acyltransferase
indole-3-acetate beta-glucosyltransferase conjugates a D-glucose moleculae to indole-3-acetate to produce indole-3-acetyl-beta-1-D-glucose
Inputs: Ins + indole-3-acetyl-beta-1-D-glucose
Outputs: indol-3-yl-acetyl-myo-inositol + beta-D-glucose
Takes place in: cytosol
Where:
  Ins = myo-inositol
  beta-D-glucose = D-glucopyranose
Evidence (PubMed): 21307383
Leads to: step 3, step 4

3. Indolylacetyl-myo-inositol galactosyltransferase
indole-3-acetate beta-glucosyltransferase conjugates a D-glucose moleculae to indole-3-acetate to produce indole-3-acetyl-beta-1-D-glucose
Inputs: indol-3-yl-acetyl-myo-inositol + UDP-galactose
Outputs: 5-O-(indol-3-ylacetyl-myo-inositol) D-galactoside + UDP
Takes place in: cytosol
Where:
  UDP-galactose = UDP-alpha-D-galactose(2-)
Evidence (PubMed): 21307383

4. Indolylacetylinositol arabinosyltransferase
indole-3-acetate beta-glucosyltransferase conjugates a D-glucose moleculae to indole-3-acetate to produce indole-3-acetyl-beta-1-D-glucose
Inputs: UDP-L-arabinose + indol-3-yl-acetyl-myo-inositol
Outputs: UDP + indole-3-yl-acetyl-myo-inositol L-arabinoside
Takes place in: cytosol
Where:
  indole-3-yl-acetyl-myo-inositol L-arabinoside = (indol-3-ylacetyl)-myo-inositol 3-L-arabinoside
Evidence (PubMed): 21307383

Members (6): LOC4323880, LOC_Os02g10880, Os06g0593200, Os06g0593800, Os11g0145200, Os11g0446700